Pathway figure: A: schematic diagram of the closed-loop respiratory control system
Paper: Model-based characterization of ventilatory stability using spontaneous breathing. Shamim Nemati, et al. J Appl Physiol (1985). 2011 Jul;111(1):55-67. PMC3137535, F1

Caption: A: schematic diagram of the closed-loop respiratory control system. Plant represents the gas-exchange dynamics of the lung. Inputs to the plant are the gas tensions in mixed pulmonary capillary blood as well as the level of ventilation V̇e, and the outputs are the alveolar/arterial gas tensions. Controller represents the aggregate response of the respiratory pattern generator (RPG) to its inputs (including chemoreceptor outputs, wakefulness drive, etc.). Disturbance term w1 represents random fluctuations in ventilation, for instance, as a by-product of noisy neural signal transmission from RPG, variations in upper airway/lung compartment resistance and elastance, variations in the wakefulness drive, and higher cortical inputs (8, 36 44). Disturbance term w2 signifies other factors influencing fluctuations in the blood gases, such as changes in metabolic rate, cardiac output, etc. Frequency-dependent product of the plant and the controller gains is known as the loop gain of the system. B: closed-loop trivariate model of the ventilatory control system in the frequency domain, modeling the relationships among the measured variables minute ventilation, Pco2, and Po2. For instance, TPco2→V̇e represents the transfer gain of the pathway involving the CO2-specific chemoreflexes, responding to fluctuations in PaCO2 by a (frequency dependent) proportional change in minute ventilation; TV̇e→Pco2 likewise specifies the action of CO2 exchange in the lung compartment. Similarly, TV̇e→Po2 and TPo2→V̇e specify the feedforward and feedback components of the O2-specific loop. All modeled variables are subject to their own source of fluctuation (indicated by the wiggly arrows). In appendix a, we show that each transfer path block is completely determined by the autoregressive coefficients in .
